Organism: Xenopus laevis
Source: UbiBrowser, known E3 ligase substrates

Substrates (1):
- ccnb1: PMID 22199232

E3 family: Other
E3 ubiquitin ligase: zc3hc1 (zinc finger, C3HC-type containing 1 L homeolog)
